MNXR192202: D-glucose:NADP+ 1-oxidoreductase

Reaction: D-glucose + NADP(+) = D-glucono-1,5-lactone + H(+) + NADPH
Mass and charge balanced.
Compounds:
- D-glucose (MNXM1364061; chebi:4167), C6H12O6, charge 0, SMILES OC[C@H]1OC(O)[C@H](O)[C@@H](O)[C@@H]1O
- NADP(+) (MNXM5; chebi:58349), C21H25N7O17P3, charge -3, SMILES NC(=O)C1=CC=C[N+]([C@@H]2O[C@H](COP(=O)([O-])OP(=O)([O-])OC[C@H]3O[C@@H](N4C=NC5=C4N=CN=C5N)[C@H](OP(=O)([O-])[O-])[C@@H]3O)[C@@H](O)[C@H]2O)=C1
- D-glucono-1,5-lactone (MNXM1369177; chebi:16217), C6H10O6, charge 0, SMILES O=C1O[C@H](CO)[C@@H](O)[C@H](O)[C@H]1O
- H(+) (MNXM1; mnx:PROTON), H, charge 1, SMILES [H+]
- NADPH (MNXM738702; chebi:57783), C21H26N7O17P3, charge -4, SMILES NC(=O)C1=CN([C@@H]2O[C@H](COP(=O)([O-])OP(=O)([O-])OC[C@H]3O[C@@H](N4C=NC5=C4N=CN=C5N)[C@H](OP(=O)([O-])[O-])[C@@H]3O)[C@@H](O)[C@H]2O)C=CC1
EC numbers: 1.1.1.119 (glucose 1-dehydrogenase (NADP(+))); 1.1.1.179 (D-xylose 1-dehydrogenase (NADP(+), D-xylono-1,5-lactone-forming)); 1.1.1.359 (aldose 1-dehydrogenase [NAD(P)(+)]); 1.1.1.360 (glucose/galactose 1-dehydrogenase); 1.1.1.47 (glucose 1-dehydrogenase [NAD(P)(+)]); 1.3.1.20 (trans-1,2-dihydrobenzene-1,2-diol dehydrogenase)

The same reaction in each source database:
- KEGG R07147 (D-glucose:NADP+ 1-oxidoreductase): D-Glucose + NADP+ <=> D-Glucono-1,5-lactone + NADPH + H+
- MetaCyc GLUCOSE-1-DEHYDROGENASE-NADP+-RXN: D-glucopyranose + NADP+ => D-glucono-1,5-lactone + NADPH + H+
- Rhea 14405: D-glucose + NADP(+) = D-glucono-1,5-lactone + NADPH + H(+)
- SABIO-RK 7782: NADP+ + D-Glucose = H+ + NADPH + D-Glucono-1,5-lactone
- ModelSEED rxn04945 (D-glucose:NADP+ 1-oxidoreductase; R07147): NADP + D-Glucose = NADPH + H+ + Gluconolactone
